Pathway figure: cAMP-activated Ca2+ signaling is required for CFTR-mediated serous cell fluid secretion in porcine and human airways
Paper: cAMP-activated Ca2+ signaling is required for CFTR-mediated serous cell fluid secretion in porcine and human airways             . Robert J. Lee, et al. J Clin Invest. 2010 Sep 1;120(9):3137-3148. PMC2929731, F8
Automatic matches of the figure's words to Homo sapiens gene names (unchecked): VIP, CFTR, NAV2, AQP5, AQP3, AQP4

Caption: Binding of VIP to VPAC receptors (i) activates adenylyl cyclase–mediated (AC-mediated) elevation of [cAMP]i, causing PKA-stimulated elevation of [Ca2+]i required for activation of basolateral K+ channels (ii). This [Ca2+]iresponse is insufficient to activate CaCCs (iii). Thus, Cl– secretion requires PKA-dependent activation of CFTR (iv). As during cholinergic stimulation, transepithelial Cl– secretion is sustained by NKCC1 (v) and NHE/AE (vi), expressed on the basolateral membrane () and driven by Na+ gradient established by the Na+/K+ ATPase (vii). While AE function was not elucidated directly in this study, canonical models of epithelial Cl– secretion (reviewed in ref. ) dictate that NHE-mediated alkalinization drives Cl–/HCO3– exchange resulting in Cl– uptake to sustain secretion. Secretion of Cl– drives movement of Na+ through a paracellular (tight junction; T.J.) pathway (viii) drawing osmotically obliged water into the gland lumen (ix) paracellularly or transcellularly through aquaporins (AQP; localization based on ref. ). Our data suggest that activation of CaCC(s), either directly or indirectly through agents that enhance cAMP-activated [Ca2+]i signals, could restore fluid secretion in serous cells lacking functional CFTR.
